Orlistat (JAN/USP/INN)
KEGG drug D04028
Also called: Xenical (TN)

[Properties]
- Formula: C29H53NO5
- Exact mass: 495.3924
- Mol weight: 495.73

[Efficacy]
- Antiobesity, Pancreatic lipase inhibitor

[Targets]
- PNLIP
- LIPF

[Pathways of the targets]
- Glycerolipid metabolism (hsa00561)
- Pancreatic secretion (hsa04972)
- Fat digestion and absorption (hsa04975)

[Classification]
- Anatomical Therapeutic Chemical (ATC) classification > A ALIMENTARY TRACT AND METABOLISM > A08 ANTIOBESITY PREPARATIONS, EXCL. DIET PRODUCTS > A08A ANTIOBESITY PREPARATIONS, EXCL. DIET PRODUCTS > A08AB Peripherally acting antiobesity products > A08AB01 Orlistat
- USP drug classification > Anti-Obesity Agents > Orlistat
- Risk category of Japanese OTC drugs > Drugs requiring guidance > New approved switch OTC drugs > Orlistat
- Target-based classification of drugs > Enzymes > Hydrolases (EC3) > Carboxylic-ester hydrolases > LIPF
- Target-based classification of drugs > Enzymes > Hydrolases (EC3) > Carboxylic-ester hydrolases > PNLIP
- New drug approvals in the USA [br08319.html] > New molecular entities and new therapeutic biological products
- New drug approvals in Europe [br08329.html] > European public assessment reports (EPAR) authorised medicine
- New drug approvals in the USA, Europe and Japan [br08328.html] > Approval dates by FDA, EMA and PMDA
- Rx-to-OTC switch list in the USA [br08315.html]

[Comment]
- ATC code: A08AB01
- Product: D04028<US>

[Cross-references]
- CAS: 96829-58-2
- PubChem: 17398010
- ChEBI: 94686
- LigandBox: D04028
- J-GLOBAL: J391.912I
